# N-Methylanthraniloyl-CoA
KEGG compound C12092

Properties
Formula: C29H43N8O17P3S
Exact mass: 900.1680
Mol weight: 900.68

Reactions
3 Malonyl-CoA + N-Methylanthraniloyl-CoA <=> 4 CoA + 1,3-Dihydroxy-N-methylacridone + 3 CO2 + H2O (R07250, EC 2.3.1.159)
ATP + N-Methylanthranilate + CoA <=> AMP + Diphosphate + N-Methylanthraniloyl-CoA (R07416, EC 6.2.1.32)

Pathways
Biosynthesis of various alkaloids (map00996)
Biosynthesis of secondary metabolites (map01110)

Classification
Lipids > FA  Fatty acyls > FA07 Fatty esters > FA0705 Fatty acyl CoAs

Cross-references
PubChem: 14241
ChEBI: 30305
LIPIDMAPS: LMFA07050353
PDB-CCD: FWC[PDBj]
NIKKAJI: J1.006.049D
